Abcg2 mouse PMID:25122876
GO-CAM causal activity model. Organism: Mus musculus.

Activities:
1. activity of Abcg2 [direct assay: PMID 25122876]
   is causally upstream of or within step 2 (response to bleomycin) [direct assay: PMID 25122876]

2. response to bleomycin
   occurs in: mesenchymal stem cell [PMID 25122876]

3. activity of Abcg2 [direct assay: PMID 25122876]
   is causally upstream of or within step 4 (response to bleomycin) [direct assay: PMID 25122876]

4. response to bleomycin
   occurs in: lung [PMID 25122876]

5. activity of Abcg2 [direct assay: PMID 25122876]
   is causally upstream of or within step 6 (connective tissue replacement) [direct assay: PMID 25122876]

6. connective tissue replacement
   occurs in: interstitial cell [PMID 25122876]

7. activity of Abcg2 [direct assay: PMID 25122876]
   is causally upstream of or within step 8 (mesenchymal stem cell differentiation) [direct assay: PMID 25122876]

8. mesenchymal stem cell differentiation
   occurs in: lung [PMID 25122876]

9. activity of Abcg2 [direct assay: PMID 25122876]
   is causally upstream of or within mesenchymal stem cell proliferation [direct assay: PMID 25122876]

10. activity of Abcg2 [direct assay: PMID 25122876]
   is causally upstream of or within connective tissue replacement involved in inflammatory response wound healing [direct assay: PMID 25122876]

11. activity of Abcg2 [direct assay: PMID 25122876]
   is causally upstream of or within response to transforming growth factor beta [direct assay: PMID 25122876]

Gene products: Abcg2